A biochemical reaction

## Equation
3-Oxocholan-24-oyl-CoA + NAD+ <=> 3-Oxochol-4-en-24-oyl-CoA + NADH + H+

## Compounds
* NAD+ (C00003, C21H28N7O14P2)
* NADH (C00004, C21H29N7O14P2)
* H+ (C00080, H)
* 3-Oxocholan-24-oyl-CoA (C21905, C45H72N7O18P3S)
* 3-Oxochol-4-en-24-oyl-CoA (C21906, C45H70N7O18P3S)

## Substrate-product pairs
* 3-Oxocholan-24-oyl-CoA / 3-Oxochol-4-en-24-oyl-CoA (RC00145)

This reaction is 3-oxocholan-24-oyl-CoA Delta4-oxidoreductase.
KEGG reaction R12105

## Enzymes
* 3-dehydro-bile acid Delta4,6-reductase (EC 1.3.1.114)

## Cross-references
* RHEA: 31738
